NUCB2: innate immunity interactions
Curated in InnateDB. Organism: Homo sapiens.

- GADD45A physically associates with NUCB2 (physical association). coimmunoprecipitation, epithelial cell, embryonic kidney cell line, PMID 21988832